riboflavin kinase (Bifunctional riboflavin kinase/FMN phosphatase, FHY, UniProt Q84MD8)

Organism: Arabidopsis thaliana
Cofactors: Magnesium
EC: 3.1.3.102;2.7.1.26

Function:
Bifunctional enzyme that catalyzes the hydrolysis of flavin-mononucleotide (FMN) to riboflavin (vitamin B2) and the phosphorylation of riboflavin to form (FMN) coenzyme.

Reactions catalysed:
Adenosine triphosphate + Riboflavin => Adenosine diphosphate + Flavin Mononucleotide